Relations of Homo sapiens SMIM17 in Comparative Toxicogenomics Database, through Pathway Commons
Gene-to-gene relations here were derived automatically, often by joining two papers through a shared chemical. They need not mean that one gene acts on the other.

SMIM17 has its expression controlled by NOG [PMID 27188386].
SMIM17 is affected by dorsomorphin [PMID 27188386]; entinostat [PMID 26272509, 27188386]; phenylmercury acetate [PMID 26272509, 27188386]; valproic acid [PMID 27188386].